Pipethanate hydrochloride (JAN)
KEGG drug D01521
Also called: Glymor (TN)

Properties:
  Formula: C21H25NO3. HCl
  Exact mass: 375.1601
  Mol weight: 375.89

Efficacy:
  Antispasmodic, Muscarinic acetylcholine receptor antagonist

Pathways of the targets:
  Neuroactive ligand-receptor interaction (hsa04080)
  Cholinergic synapse (hsa04725)
  Gastric acid secretion (hsa04971)

Class:
  Neuropsychiatric agent
  DG01491  Muscarinic cholinergic receptor antagonist

Classification:
  Drug groups > Neuropsychiatric agent > DG01491  Muscarinic cholinergic receptor antagonist > DG01255  Pipethanate
  Target-based classification of drugs > G Protein-coupled receptors > Rhodopsin family > Acetylcholine (muscarinic) > CHRM

Comment:
  Chemical structure group: DG01255

Cross-references:
  CAS: 4544-15-4
  PubChem: 7848584
  LigandBox: D01521
  NIKKAJI: J1.412.689I
